Reaction: hydrogencarbonate + propanoyl-CoA + ATP = ADP + (S)-2-Methyl-3-oxopropanoyl-CoA + phosphate
Not balanced or not checked.
Compounds:
- hydrogencarbonate (MNXM1094693; chebi:17544), CHO3, charge -1, SMILES [H]OC(=O)[O-]
- propanoyl-CoA (MNXM1364266; chebi:57392), C24H36N7O17P3S, charge -4, SMILES CCC(=O)SCCNC(=O)CCNC(=O)[C@H](O)C(C)(C)COP(=O)([O-])OP(=O)([O-])OC[C@H]1O[C@@H](N2C=NC3=C2N=CN=C3N)[C@H](O)[C@@H]1OP(=O)([O-])[O-]
- ATP (MNXM3; chebi:30616), C10H12N5O13P3, charge -4, SMILES NC1=NC=NC2=C1N=CN2[C@@H]1O[C@H](COP(=O)([O-])OP(=O)([O-])OP(=O)([O-])[O-])[C@@H](O)[C@H]1O
- ADP (MNXM40333; chebi:456216), C10H12N5O10P2, charge -3, SMILES NC1=NC=NC2=C1N=CN2[C@@H]1O[C@H](COP(=O)([O-])OP(=O)([O-])[O-])[C@@H](O)[C@H]1O
- (S)-2-Methyl-3-oxopropanoyl-CoA (MNXM730242; seedM:cpd29701)
- phosphate (MNXM9; chebi:43474), HO4P, charge -2, SMILES [H]OP(=O)([O-])[O-]

The same reaction in each source database:
- ModelSEED: ATP + Propionyl-CoA + H2CO3 = ADP + Phosphate + (S)-2-Methyl-3-oxopropanoyl-CoA

Names: Propanoyl-CoA:carbon-dioxide ligase (ADP-forming); PPCOAC

Source identifiers: ModelSEED rxn30319
MetaNetX MNXR179206
